The multi-functional drug tropisetron binds APP and normalizes cognition in a murine Alzheimer’s model
The multi-functional drug tropisetron binds APP and normalizes cognition in a murine Alzheimer’s model. Patricia Spilman, et al. Brain Res. ;1551:25-44. PMC4001856, F1

APP undergoes cleavage via two different pathways (A). The trophic pathway includes α-secretase cleavage, producing sAPPα and αCTF, which mediate neurite outgrowth, caspase inhibition, and synaptic (Syn) maintenance. Alternatively, cleavage by BACE, γ-secretase, and caspase produces sAPPβ, Aβ, Jcasp, and C31, mediating neurite (Nt) retraction, synaptic loss, caspase activation, and potentially cell death (B) (Descamps et al JAD 2011;25:51-57).
